Possible Homo sapiens genes, matched automatically to the figure's text: GRIN3A, HSPB1, GRIN3B, GRIN1, GRIN2A, GRIN2C, PTK2, GRIN2D, GRIN2B

Caption: Mechanisms for induction of a preconditioned neuroprotected phenotype by ethanol in stroke. Ethanol exposure activates ionotropic glutamate receptors of the kainite Gluk1 receptor (Gluk1-KAR) subtype to release gamma-aminobutyric acid (GABA) from intraneuronal synaptic terminals, which subsequently activates postsynaptic GABAA receptors (left arm of figure). The ensuing influx of chloride ions through activated GABAA receptors hyperpolarizes the membrane, thereby decreasing I/R-induced calcium influx through kainite Gluk2 receptors (Gluk2-KAR) via an effect to suppress assembly of Gluk2, postsynaptic density protein-95, and mixed-lineage kinase 3 signaling module induced by ischemia, which in turn inhibits the c-Jun N-terminal kinase 3 (JNK3) apoptotic pathway. Gluk1-KAR activation also decreases tyrosine phosphorylation of synaptic N-methyl-d-apartate receptors (NMDAR), which may also contribute to neuroprotection. The central arm illustrates the effect of ingestion of moderate levels of ethanol to produce an anti-inflammatory phenotype such that postischemic leukocyte/endothelial interactions are suppressed. The attenuation of neutrophil-dependent neuronal injury and cell death appears to be initiated by the effect of ethanol at moderate levels to invoke the formation of reactive oxygen species (ROS) and activation of large conductance, calcium-activated potassium (BKCa) channels, cytoprotective events that may be mechanistically linked since oxidants can activate these potassium channels. Interestingly, NMDAR are thought to be initial pro-survival sensors for ethanol, engendering protection against dementia-inducing neuroinflammatory proteins (right arm of figure) via activation of protein kinase C epsilon (PKCε) and focal adhesion kinase (FAK), which in turn induce elevations in protective heat shock proteins (HSP). Since age-dependent cognitive decline and/or dementia are thought to have an ischemic component, the disparate neuroprotective roles of NMDA receptor activation versus inhibition in dementia vs ischemic stroke implies dramatically different receptor regulation of downstream signaling elements in these conditions.
Paper: Moderate Ethanol Ingestion and Cardiovascular Protection. Maike Krenz, et al. J Mol Cell Cardiol. ;52(1):93-104. PMC3246046, Figure 2
Pathway figure: Mechanisms for induction of a preconditioned neuroprotected phenotype by ethanol in stroke
